Diisoheptadecanoylphosphatidylethanolamine (cpd15695) in ModelSEED biochemistry

formula C39H78NO8P, charge 0, mass 719.0

Formed in:
- 2 H+ + Diisoheptadecanoylphosphatidylserine <=> CO2 + Diisoheptadecanoylphosphatidylethanolamine (rxn10232, EC 4.1.1.65)
Consumed in:
- 0.01816 phosphatidylethanolamine ditetradecanoyl + 0.07327 phosphatidylethanolamine dihexadecanoyl + 0.02483 phosphatidylethanolamine dioctadecanoyl + 0.005699 Phosphatidylglycerol ditetradecanoyl + 0.02308 Phosphatidylglycerol dihexadecanoyl + 0.007846 Phosphatidylglycerol dioctadecanoyl + 0.05369 Diisoheptadecanoylphosphatidylethanolamine + 0.1262 Dianteisoheptadecanoylphosphatidylethanolamine + 0.008684 Diisotetradecanoylphosphatidylethanolamine + 0.1459 Diisopentadecanoylphosphatidylethanolamine + 0.2473 Dianteisopentadecanoylphosphatidylethanolamine + 0.0341 Diisohexadecanoylphosphatidylethanolamine + 0.008709 Triglucosyl-1,2 dipalmitoylglycerol + 0.002095 Triglucosyl-1,2 dimyristoylglycerol + 0.003029 Triglucosyl-1,2 distearoylglycerol + 0.006468 Triglucosyl-1,2 diisoheptadecanoylglycerol + 0.0152 Triglucosyl-1,2 dianteisoheptadecanoylglycerol + 0.001002 Triglucosyl-1,2 diisotetradecanoylglycerol + 0.0171 Triglucosyl-1,2 diisopentadecanoylglycerol + 0.02897 Triglucosyl-1,2 dianteisopentadecanoylglycerol + 0.004053 Triglucosyl-1,2 diisohexadecanoylglycerol + 0.01694 Diisoheptadecanoylphosphatidylglycerol + 0.03982 Dianteisoheptadecanoylphosphatidylglycerol + 0.002726 Diisotetradecanoylphosphatidylglycerol + 0.04589 Diisopentadecanoylphosphatidylglycerol + 0.07776 Dianteisopentadecanoylphosphatidylglycerol + 0.01074 Diisohexadecanoylphosphatidylglycerol + 0.01447 Diglucosyl-1,2 dipalmitoylglycerol + 0.003517 Diglucosyl-1,2 dimyristoylglycerol + 0.004989 Diglucosyl-1,2 distearoylglycerol + 0.0107 Diglucosyl-1,2 diisoheptadecanoylglycerol + 0.02515 Diglucosyl-1,2 dianteisoheptadecanoylglycerol + 0.001682 Diglucosyl-1,2 diisotetradecanoylglycerol + 0.02855 Diglucosyl-1,2 diisopentadecanoylglycerol + 0.04838 Diglucosyl-1,2 dianteisopentadecanoylglycerol + 0.006735 Diglucosyl-1,2 diisohexadecanoylglycerol + 0.01119 Monoglucosyl-1,2 dipalmitoylglycerol + 0.00276 Monoglucosyl-1,2 dimyristoylglycerol + 0.003807 Monoglucosyl-1,2 distearoylglycerol + 0.008216 Monoglucosyl-1,2 diisoheptadecanoylglycerol + 0.01931 Monoglucosyl-1,2 dianteisoheptadecanoylglycerol + 0.00132 Monoglucosyl-1,2 diisotetradecanoylglycerol + 0.02224 Monoglucosyl-1,2 diisopentadecanoylglycerol + 0.03768 Monoglucosyl-1,2 dianteisopentadecanoylglycerol + 0.005208 Monoglucosyl-1,2 diisohexadecanoylglycerol + 0.002845 Palmitoyllysylphophatidylglycerol + 0.0006934 Myristoyllysylphophatidylglycerol + 0.0009777 Stearoyllysylphophatidylglycerol + 0.0021 Isoheptadecanoyllysylphophatidylglycerol + 0.004935 Anteisoheptadecanoyllysylphophatidylglycerol + 0.0003316 Isotetradecanoyllysylphophatidylglycerol + 0.005621 Isopentadecanoyllysylphophatidylglycerol + 0.009523 Anteisopentadecanoyllysylphophatidylglycerol + 0.001324 Isohexadecanoyllysylphophatidylglycerol + 0.0005977 Palmitoylcardiolipin (B. subtilis) + 0.0001484 Myristoylcardiolipin (B. subtilis) + 0.0002022 Stearoylcardiolipin (B. subtilis) + 0.0004375 Isoheptadecanoylcardiolipin (B. subtilis) + 0.001028 Anteisoheptadecanoylcardiolipin (B. subtilis) + 0.001192 Isopentadecanoylcardiolipin (B. subtilis) + 0.002019 Anteisopentadecanoylcardiolipin (B. subtilis) + 0.0002781 Isohexadecanoylcardiolipin (B. subtilis) <=> Lipid composition of B. subtilis (rxn10201)
- 6.06e-05 phosphatidylethanolamine ditetradecanoyl + 5.57e-05 phosphatidylethanolamine dihexadecanoyl + 5.15e-05 phosphatidylethanolamine dioctadecanoyl + 5.78e-05 Phosphatidylglycerol ditetradecanoyl + 5.33e-05 Phosphatidylglycerol dihexadecanoyl + 4.95e-05 Phosphatidylglycerol dioctadecanoyl + 5.35e-05 Diisoheptadecanoylphosphatidylethanolamine + 5.35e-05 Dianteisoheptadecanoylphosphatidylethanolamine + 6.06e-05 Diisotetradecanoylphosphatidylethanolamine + 5.8e-05 Diisopentadecanoylphosphatidylethanolamine + 5.8e-05 Dianteisopentadecanoylphosphatidylethanolamine + 5.57e-05 Diisohexadecanoylphosphatidylethanolamine + 5.14e-05 Diisoheptadecanoylphosphatidylglycerol + 5.14e-05 Dianteisoheptadecanoylphosphatidylglycerol + 5.78e-05 Diisotetradecanoylphosphatidylglycerol + 5.55e-05 Diisopentadecanoylphosphatidylglycerol + 5.55e-05 Dianteisopentadecanoylphosphatidylglycerol + 5.33e-05 Diisohexadecanoylphosphatidylglycerol + 2.85e-05 Palmitoylcardiolipin (B. subtilis) + 3.11e-05 Myristoylcardiolipin (B. subtilis) + 2.63e-05 Stearoylcardiolipin (B. subtilis) + 2.74e-05 Isoheptadecanoylcardiolipin (B. subtilis) + 2.74e-05 Anteisoheptadecanoylcardiolipin (B. subtilis) + 2.97e-05 Isopentadecanoylcardiolipin (B. subtilis) + 2.97e-05 Anteisopentadecanoylcardiolipin (B. subtilis) + 2.85e-05 Isohexadecanoylcardiolipin (B. subtilis) <=> Generic lipid content (rxn11921)
- 0.0003477 Diisoheptadecanoylphosphatidylethanolamine + 0.0003937 Diisotetradecanoylphosphatidylethanolamine + 0.0003771 Diisopentadecanoylphosphatidylethanolamine + 0.0003618 Diisohexadecanoylphosphatidylethanolamine <=> Isobranched phosphatidylethanolamine (rxn12466)